Caspase3 activation signaling ( Fas signaling pathway )

Organism: Homo sapiens
Source: INOH (Pathway Commons 12) IEV_0003413

References, PMID: 16200196

Steps in order:

Step 1: Cleavage
Procaspase3 => caspase3 caspase domain + caspase3 prodomain
Location: cytosol
Catalysed by: Caspase9
Where:
  Procaspase3: any of CASP3
  caspase3 caspase domain = complex of p17, p12
  p17: any of CASP3
  p12: any of CASP3
  caspase3 prodomain: any of CASP3
  Caspase9 = complex of caspase9 caspase domain, caspase9 caspase domain
  caspase9 caspase domain = complex of p10 (CASP9), p20 (CASP9)
References, PMID: 16200196
Follows, from another pathway: Caspase9 activation signaling ( Fas signaling pathway )
Followed by: step 2

Step 2: Binding
caspase3 caspase domain + caspase3 caspase domain => Caspase3
Location: cytosol
Where:
  Caspase3 = complex of caspase3 caspase domain, caspase3 caspase domain
References, PMID: 16200196

Genes (2): CASP3, CASP9